Compound: Dolichyl diphosphate
KEGG compound C00621
Also called: Dolichol diphosphate

Properties:
* Formula: C20H38O7P2(C5H8)n

Reactions:
* Dolichyl diphosphate + H2O <=> Dolichyl phosphate + Orthophosphate (R01004, EC 3.6.1.43)
* Dolichyl diphosphate + Polyphosphate <=> Dolichyl phosphate + Polyphosphate (R02186, EC 2.7.4.20)
* Dolichyl diphosphooligosaccharide + Protein asparagine <=> Dolichyl diphosphate + Glycoprotein with the oligosaccharide chain attached by N-glycosyl linkage to protein L-asparagine (R04216, EC 2.4.99.18)
* Protein asparagine + G00008 <=> Dolichyl diphosphate + G00009 (R05976, EC 2.4.99.18)

Pathways:
* N-Glycan biosynthesis (map00510)
* Metabolic pathways (map01100)

Modules:
* N-glycosylation by oligosaccharyltransferase (M00072)

Classification:
* Lipids > PR  Prenol lipids > PR03 Polyprenols > PR0309 Dolichol diphosphates

Comment:
* Generic compound in reaction hierarchy

Cross-references:
* PubChem: 3895
* ChEBI: 15750
* LIPIDMAPS: LMPR03090023
